Relations of Homo sapiens RPL13AP5 in Comparative Toxicogenomics Database, through Pathway Commons
Pathway Commons computed the links between genes from records about chemicals. Many just mean that two genes share a chemical or a treatment in the cited papers.

RPL13AP5 has its expression controlled by NAT10 [PMID 35877022].
RPL13AP5 has its state changed by AQP7 [PMID 11972053, 32406909]; AQP9 [PMID 11972053, 19341753, 32406909]; AS3MT [PMID 28537708, 32406909]; CTSL [PMID 23968587, 32406909]; GSTO1 [PMID 16930657, 32406909]; PNP [PMID 12928150, 19248796, 32406909]; SLCO1B1 [PMID 16479312, 32406909].
RPL13AP5 is affected by 17beta-estradiol [PMID 23019147]; Arsenic [PMID 25304211]; antimycin A [PMID 33512557]; arsenite(3-) [PMID 32406909]; chloropicrin [PMID 26352163]; cisplatin [PMID 33545341]; methylparaben [PMID 31745603]; temozolomide [PMID 31758290]; valproic acid [PMID 29154799].
RPL13AP5 is in a complex with G3BP1.